Pathway figure: Vascular Endothelial Protection Effects of Curcuma wenyujin Root Aqueous Extracts on LPS-induced Rat Vascular Damage
Paper: Vascular Endothelial Protection Effects of Curcuma wenyujin Root Aqueous Extracts on LPS-induced Rat Vascular Damage. Li-Hsien Chen, et al. Int J Med Sci. 2025;22(14). PMC12434830, F4
Text mining of the figure suggests these Homo sapiens genes: TLR4, IRAK1, MMP2, MYD88, IRAK4, MMP9

Caption: Curcuma wenyujin root aqueous extract inhibits the LPS-TLR4-MyD88 signaling pathway
